# Pyrene-4,5-oxide + H2O <=> trans-4,5-Dihydroxy-4,5-dihydropyrene
KEGG reaction R09168

[Equation]
Pyrene-4,5-oxide + H2O <=> trans-4,5-Dihydroxy-4,5-dihydropyrene

[Compounds]
  H2O (C00001, H2O)
  Pyrene-4,5-oxide (C18254, C16H10O)
  trans-4,5-Dihydroxy-4,5-dihydropyrene (C18255, C16H12O2)

[Substrate-product pairs]
  Pyrene-4,5-oxide / trans-4,5-Dihydroxy-4,5-dihydropyrene (RC01447)

[Pathways]
  Polycyclic aromatic hydrocarbon degradation (map00624)
  Microbial metabolism in diverse environments (map01120)

[Enzymes]
  (EC 3.3.2.-)

[Comment]
  pyrene-4,5-epoxide hydrolase
